# PCK1 (phosphoenolpyruvate carboxykinase 1)

Organism: Homo sapiens
Source: PhosphoSitePlus regulatory sites

Modified sites with a known effect (5):
- S90 phosphorylation: RDVARIEsKTVIVTQ | domain PEPCK_N | function: protein degradation; acetylation; ubiquitination; intracellular localization; protein conformation; activity, inhibited | process: carcinogenesis, induced | PMID 30193097; 32322062; 33842305
- K91 acetylation: DVARIESkTVIVTQE | function: enzymatic activity, induced | PMID 30193097
- K243 ubiquitylation: GGNSLLGkKCFALRM | domain PEPCK_N | function: ubiquitination | PMID 30552140
- K244 acetylation: GNSLLGKkCFALRMA | domain PEPCK_N | function: enzymatic activity, inhibited | PMID 33334880
- K342 ubiquitylation: VAPGTSVkTNPNAIK | domain PEPCK_GTP | function: ubiquitination | PMID 30552140

Protein type: Carbohydrate Metabolism - citrate (TCA) cycle; Carbohydrate Metabolism - glycolysis and gluconeogenesis; Carbohydrate Metabolism - pyruvate; EC 4.1.1.32; KINASE; Kinase, other; Lyase; Protein kinase, Ser/Thr (non-receptor)
UniProt: P35558
